AMP biosynthesis via de novo pathway in Escherichia coli O127:H6 (strain E2348/69 / EPEC)

Class: Purine metabolism

Sub-pathway: AMP from IMP
Step 1 of 2: Adenylosuccinate synthetase, gene purA (E2348C_4500), UniProt B7UQI6, EC 6.3.4.4
  IMP + L-aspartate + GTP = N(6)-(1,2-dicarboxyethyl)-AMP + GDP + phosphate + 2 H(+) [RHEA:15753]
  Cofactors: Mg(2+)
  Location: Cytoplasm
  Function: Plays an important role in the de novo pathway of purine nucleotide biosynthesis. Catalyzes the first committed step in the biosynthesis of AMP from IMP.
  Evidence for the pathway: by sequence model
